Organism: Roseiflexus castenholzii (strain DSM 13941 / HLO8)

Sub-pathway: deamido-NAD(+) from nicotinate D-ribonucleotide
Step 1 of 1: Probable nicotinate-nucleotide adenylyltransferase, gene nadD (Rcas_3366), UniProt A7NPC0, EC 2.7.7.18
  nicotinate beta-D-ribonucleotide + ATP + H(+) = deamido-NAD(+) + diphosphate [RHEA:22860]
  Function: Catalyzes the reversible adenylation of nicotinate mononucleotide (NaMN) to nicotinic acid adenine dinucleotide (NaAD).
  Evidence for the pathway: by sequence model

Pathway: NAD(+) biosynthesis (cofactor biosynthesis) in Roseiflexus castenholzii (strain DSM 13941 / HLO8).
